Organism: Escherichia coli K-12 MG1655
Location: Cell inner membrane; Multi-pass membrane protein
General function: Involved in transporter activity
Specific function: Involved in a multicomponent binding-protein-dependent transport system for glycine betaine/L-proline

Reactions
L-Proline + Adenosine triphosphate + Water => L-Proline + Adenosine diphosphate + Phosphate + Hydrogen ion + ADP

Metabolites
Adenosine triphosphate; ADP; Betaine; Carnitine; Crotonobetaine; Hydrogen ion; L-Proline; Phosphate; Water

Gene Ontology
Component: cell part; membrane
Function: transporter activity
Process: establishment of localization; transport

References
PMID 9278503, PMID 15919996, PMID 2649479, PMID 16738553, PMID 9205837

Protein: Glycine betaine/L-proline transport system permease protein proW (proW, b2678, UniProt P14176)